Coenzyme A biosynthesis in Francisella tularensis subsp. holarctica (strain OSU18)

Class: Cofactor biosynthesis

Sub-pathway: CoA from (R)-pantothenate
Step 1 of 5: Type III pantothenate kinase 1, gene coaX1 (FTH_0674), UniProt Q0BMQ8, EC 2.7.1.33
  (R)-pantothenate + ATP = (R)-4'-phosphopantothenate + ADP + H(+) [RHEA:16373]
  Cofactors: NH4(+), K(+)
  Location: Cytoplasm
  Function: Catalyzes the phosphorylation of pantothenate (Pan), the first step in CoA biosynthesis.
  Evidence for the pathway: by sequence model
Step 1 of 5: Type III pantothenate kinase 2, gene coaX2 (FTH_1606), UniProt Q0BKJ6, EC 2.7.1.33
  (R)-pantothenate + ATP = (R)-4'-phosphopantothenate + ADP + H(+) [RHEA:16373]
  Cofactors: NH4(+), K(+)
  Location: Cytoplasm
  Evidence for the pathway: by sequence model
Step 4 of 5: Phosphopantetheine adenylyltransferase, gene coaD (FTH_1295), UniProt Q0BL95, EC 2.7.7.3
  (R)-4'-phosphopantetheine + ATP + H(+) = 3'-dephospho-CoA + diphosphate [RHEA:19801]
  Cofactors: Mg(2+)
  Location: Cytoplasm
  Evidence for the pathway: by sequence model
